Regulon: GalR regulon
Organism: Lactobacillus casei ATCC 334
Source: RegPrecise 3
Regulator type: Transcription factor
Regulation mode: repressor
Size: 5 genes in 1 operons
Method: comparative genomics reconstruction; positions are relative to the first gene's start codon
Biological process: Galactosides utilization; Galactose utilization
Effector: Galactose
Regulator family: LacI
Regulator locus tag: LSEI_0667
Regulog: GalR - Lactobacillaceae

Regulated operons:
Operon galK-galE-galT-galR-galM
  Site: TTATTTTTAGTAAAATAAA at -79 (score 5.8)
  galK (LSEI_0664): Galactokinase (EC 2.7.1.6)
  galE (LSEI_0665): UDP-glucose 4-epimerase (EC 5.1.3.2)
  galT (LSEI_0666): Galactose-1-phosphate uridylyltransferase (EC 2.7.7.10)
  galR (LSEI_0667): Galactose utilization transcriptional regulator GalR, LacI family
  galM (LSEI_0668): Aldose 1-epimerase (EC 5.1.3.3)
